Globoside MSGG (d18:0)
======================

SwissLipids class SLM:000758190.
Synonyms: alpha-NeuAc-(2->3)-beta-D-Gal-(1->3)-beta-D-GalNAc-(1->3)-alpha-D-Gal-(1->4)-beta-D-Gal-(1->4)-beta-D-Glc-(1<->1')-N-acylsphinganine
Parent class: Globoside MSGG
Formula: C62H107N3O36R
SMILES: [C@H]([C@@H](CCCCCCCCCCCCCCC)O)(NC(=O)*)CO[C@@H]1O[C@@H]([C@@H](O[C@@H]2O[C@@H]([C@H](O[C@@H]3[C@@H]([C@@H](O[C@H]4[C@@H]([C@H]([C@H]([C@H](O4)CO)O)O[C@H]5[C@@H]([C@@H](O[C@]6(O[C@@]([C@@H]([C@H](C6)O)NC(C)=O)([H])[C@@H]([C@@H](CO)O)O)C([O-])=O)[C@H]([C@@H](CO)O5)O)O)NC(C)=O)[C@H]([C@@H](CO)O3)O)O)[C@@H]([C@H]2O)O)CO)[C@@H]([C@H]1O)O)CO
ChEBI: CHEBI:140717
Lipid structures in the class: 85